Cstb (MGI:MGI:109514)
GO-CAM causal activity model. Organism: Mus musculus.

Annotated activities:
- Cstb has endopeptidase inhibitor activity [GO_REF:0000008]
- Cstb acts causally upstream of or within adult locomotory behavior [PMID 9806543]
- Cstb has protease binding [GO_REF:0000008]
Other statements:
- Cstb (located in nucleus) [GO_REF:0000008]